Organism: Arabidopsis thaliana (Mouse-ear cress)

Sub-pathway: D-ribose 5-phosphate from beta-D-ribopyranose
Step 2 of 2: Ribokinase, gene RBSK (At1g17160), UniProt A1A6H3, EC 2.7.1.15
  D-ribose + ATP = D-ribose 5-phosphate + ADP + H(+) [RHEA:13697] PMID:27601466
  Cofactors: Mg(2+)
  Regulation: Activated by a monovalent cation that binds near, but not in, the active site. The most likely occupant of the site in vivo is potassium. Ion binding induces a conformational change that may alter substrate affinity (By similarity) (PubMed:27601466). Repressed by calcium, rubidium and sodium (PubMed:27601466). Substrate inhibition is observed in the presence of high ATP concentration (Ki=2.44 mM) (PubMed:27601466).
  Location: Plastid, chloroplast stroma, chloroplast nucleoid
  Function: Catalyzes the phosphorylation of ribose at O-5 in a reaction requiring ATP and magnesium. The resulting D-ribose-5-phosphate can then be used either for sythesis of nucleotides, histidine, and tryptophan, or as a component of the pentose phosphate pathway (By similarity) (PubMed:27601466). Can also use xylose and fructose as carbohydrate substrates with a low efficiency (PubMed:27601466). Can use GTP, and, to a lower extent, CTP and UTP as alternative phosphoryl donors (PubMed:27601466).
  Evidence for the pathway: by sequence model

Pathway: D-ribose degradation (carbohydrate metabolism) in Arabidopsis thaliana (Mouse-ear cress).
